Pathway: iron-sulfur cluster biosynthesis
Organism: Acinetobacter baumannii (strain AB307-0294)

Class: Cofactor biosynthesis

Member: Cysteine desulfurase IscS, gene iscS (ABBFA_001865), UniProt B7H3H0, EC 2.8.1.7
  (sulfur carrier)-H + L-cysteine = (sulfur carrier)-SH + L-alanine [RHEA:43892]
  Cofactors: pyridoxal 5'-phosphate
  Location: Cytoplasm
  Function: Master enzyme that delivers sulfur to a number of partners involved in Fe-S cluster assembly, tRNA modification or cofactor biosynthesis. Catalyzes the removal of elemental sulfur atoms from cysteine to produce alanine. Functions as a sulfur delivery protein for Fe-S cluster synthesis onto IscU, an Fe-S scaffold assembly protein, as well as other S acceptor proteins.
  Evidence for the pathway: by sequence model
